One subsystem of iKS1317 (BioModels BIOMD0000001087), a genome-scale metabolic model of an unnamed organism: 15 reactions and 24 genes.
The model assigns no subsystems; reactions are grouped by the KEGG pathway of their KEGG reaction, so a group may be only a fragment of its pathway.

- ATP + CoA + Succinate <=> ADP + Phosphate + Succinyl-CoA in the cytoplasm. succinyl-CoA synthetase (ADP-forming) (EC 6.2.1.5), encoded by (sucC and SCO4809) or (sucC and SCO6586). Rhea 17664; KEGG R00405; MetaNetX MNXR54925.
- ATP + Bicarbonate + Pyruvate => ADP + H+ + Oxaloacetate + Phosphate in the cytoplasm. pyruvate carboxylase (EC 6.4.1.1), encoded by SCO0546. Rhea 20847; KEGG R00344; MetaNetX MNXR2975.
- GTP + Oxaloacetate => CO2 + GDP + Phosphoenolpyruvate in the cytoplasm. phosphoenolpyruvate carboxykinase (GTP) (EC 4.1.1.32), encoded by 2SCK36.02. KEGG R00431; MetaNetX MNXR2337.
- ITP + Oxaloacetate <=> CO2 + IDP + Phosphoenolpyruvate in the cytoplasm. ITP:oxaloacetate carboxy-lyase (adding ITP; phosphoenolpyruvate-forming) (EC 4.1.1.32), encoded by 2SCK36.02. KEGG R00726; MetaNetX MNXR106653.
- Acetyl-CoA + H2O + Oxaloacetate => Citrate + CoA + H+ in the cytoplasm. citrate synthase (EC 2.3.3.1), encoded by gltA or SCD10.20 or SCO5831 or SCO5832. Rhea 16848; KEGG R00351; MetaNetX MNXR68218.
- Citrate <=> cis-Aconitate + H2O in the cytoplasm. aconitase (half-reaction A, Citrate hydro-lyase) (EC 4.2.1.3), encoded by SCO5999. Rhea 10231; KEGG R01325.
- cis-Aconitate + H2O <=> Isocitrate in the cytoplasm. aconitase (half-reaction B, Isocitrate hydro-lyase) (EC 4.2.1.3), encoded by SCO5999. Rhea 22147; KEGG R01900; MetaNetX MNXR237.
- L-Malate + NAD+ <=> H+ + NADH + Oxaloacetate in the cytoplasm. malate dehydrogenase (EC 1.1.1.37), encoded by SCO4827. Rhea 21435; KEGG R00342; MetaNetX MNXR54924.
- ATP + Oxaloacetate => ADP + CO2 + Phosphoenolpyruvate in the cytoplasm. Phosphoenolpyruvate carboxykinase (ATP) (EC 4.1.1.49), no gene assigned. KEGG R00341; MetaNetX MNXR3742.
- Quinone + Succinate <=> Fumarate + Hydroquinone in the cytoplasm. succinate:quinone oxidoreductase (EC 1.3.5.1, 1.3.5.4), encoded by (SCM10.10c or sdhB or SCO5106) and (sdhA or sdhA or sdhA or SC4B10.10c). KEGG R02164; MetaNetX MNXR107340.
- Fumarate + H2O <=> L-Malate in the cytoplasm. fumarase (EC 4.2.1.2), encoded by fumC or SCO5044. Rhea 12463; KEGG R01082; MetaNetX MNXR68219.
- Enzyme N6-(dihydrolipoyl)lysine + NAD+ <=> Enzyme N6-(lipoyl)lysine + NADH in the cytoplasm. enzyme N6-(dihydrolipoyl)lysine:NAD+ oxidoreductase (EC 1.8.1.4), encoded by SCM1.17c or SCO2180 or SCK13.11. KEGG R07618; MetaNetX MNXR111220.
- 3-Carboxy-1-hydroxypropyl-ThPP + Enzyme N6-(lipoyl)lysine + H+ <=> [Dihydrolipoyllysine-residue succinyltransferase] S-succinyldihydrolipoyllysine + Thiamine diphosphate in the cytoplasm. R03316 (EC 1.2.4.2), encoded by kgd. KEGG R03316; MetaNetX MNXR108089.
- 2-Oxoglutarate + H+ + Thiamine diphosphate <=> 3-Carboxy-1-hydroxypropyl-ThPP + CO2 in the cytoplasm. R00621 (EC 1.4.3.6), encoded by kgd. KEGG R00621; MetaNetX MNXR105310.
- Enzyme N6-(dihydrolipoyl)lysine + Acetyl-CoA + H+ <=> S-Acetyldihydrolipoamide + CoA in the cytoplasm. acetyl-CoA:enzyme N6-(dihydrolipoyl)lysine S-acetyltransferase (EC 2.3.1.12), encoded by SCO3815 or SCO3829. KEGG R02569; MetaNetX MNXR107584.

Subsystem: Citrate cycle (TCA cycle)